Positive regulation of cardiac muscle cell proliferation enabled by cpt1b Drer
GO-CAM causal activity model. Organism: Danio rerio.
Gene products: cpt1b

Activities:
1. activity of cpt1b [PMID 39590187]
   is causally upstream of or within positive regulation of cardiac muscle cell proliferation [PMID 39590187]